catechol:oxygen oxidoreductase
KEGG reaction R00058
Also called: 1,2-benzenediol:oxygen oxidoreductase

[Equation]
Oxygen + 2 Catechol <=> 2 o-Benzoquinone + 2 H2O

[Compounds]
H2O (C00001, H2O)
Oxygen (C00007, O2)
Catechol (C00090, C6H6O2)
o-Benzoquinone (C02351, C6H4O2)

[Substrate-product pairs]
Catechol / o-Benzoquinone (RC00180)

[Enzymes]
catechol oxidase (EC 1.10.3.1)
tyrosinase (EC 1.14.18.1)

[Cross-references]
RHEA: 21635
